Pharmacogenomic and clinical data link non-pharmacokinetic metabolic dysregulation to drug side effect pathogenesis
Pharmacogenomic and clinical data link non-pharmacokinetic metabolic dysregulation to drug side effect pathogenesis. Daniel C. Zielinski, et al. Nat Commun. 2015;6:7101. PMC4468904, Figure 6

Only nutrients and disease classes with at least one marginally enriched nutrient-class interaction (hypergeometric P<0.1) are shown. (a) Using the metabolic network reconstruction Recon 1, side effect-specific metabolic perturbations (DISLoDGED pathways) are grouped into nutrient domains to enable comparison with existing disease-related genetic, clinical and pre-clinical data to assess the potential causality of observed perturbations. In this figure, the number of side effects with an upregulation in the production pathway for a metabolite is shown in yellow boxes, whereas blue boxes show the number of side effects with a downregulation in the production pathway for a metabolite. (b) Downregulated DISLoDGED pathways. Nutrient-disease class interactions indicating an enrichment of downregulations in drugs causing side effects within the class are coloured according to the legend. (c) Upregulated DISLoDGED pathways. Nutrient–disease class interactions indicating an enrichment of upregulations in drugs causing side effects within the class are coloured according to the legend. Many of the enriched interactions are consistent with known effects of nutrient/pathway perturbation on the corresponding disease classes and physiological systems.

Possible Homo sapiens genes, matched automatically to the figure's text: AADAT, IDO1, DDC, KYNU, ASMT, AOC2, AANAT, KMO, INMT, TDO2
